Regulon: FixJ regulon
Species: Nitrobacter winogradskyi Nb-255
Database: RegPrecise 3
Biological process: Oxidative stress response
Effector: Oxygen
Regulator family: LuxR
Regulator locus tag: Nwi_1029
Regulog: FixJ - Rhizobiales
Regulator type: Transcription factor
Regulation mode: activator
Size: 1 genes in 1 operons
Method: comparative genomics reconstruction; positions are relative to the first gene's start codon

Regulated operons:
- fixK. Sites: CTCCGTAAGACCCCTTAG at -102 (score 4.6); TTAGGAGGCTGCCCTTAG at -88 (score 4). Genes: fixK (Nwi_1036): Nitrogen fixation and oxygen response transcriptional regulator FixK, Crp family.
